Hyaluronic Acid
Rattus norvegicus, Comparative Toxicogenomics Database, MeSH D006820

Hyaluronic Acid analog results in decreased expression of protein:
- Acat2, Aco2, Actg2, Anxa1, Anxa3, Anxa5, Atic, Atp5f1a, Atp5f1b, Calr, Calu, Camk1, Ca3, Cct2, Cct5, Cfl1, Cnn3, Dld, Dnaja1, Dstn, Eef2, Eno1, Erp29, Fkbp4, Fscn1, Glrx3, Got1, Gsn, Hmbs, Hnrnpa2b1, Hnrnph1, Hnrnpk, Hsp90b1, Hspa8, Hspb1, Hspd1, Idh1, Idh2, Ido1, Lap3, Lrpap1, Mfn1, Mrps7, Mus81, Myl12a, Myl12b, Nme1, Nme2, Pde4d, Pdia3, Pgk1, Ppia, Prdx2, Prph, Psmc4, Psmc5, Ran, Rps12, Scrn1, Septin11, Septin2, Slc25a11, Slmap, Sncb, Sod1, Stam2, Stip1, Tpm3, Tpt1 (PMID 23178681)

Hyaluronic Acid analog results in increased expression of protein:
- Arhgap29, Coq7, Fgg, Krt10, Lgals1, Lmna, Pls3, Vps33a (PMID 23178681)

Hyaluronic Acid analog affects the expression of protein:
- Actb, Fubp1, Hspa5, Prdx1, Prdx6, Serpinh1, Vim (PMID 23178681)

Hyaluronic Acid results in increased cleavage of protein:
- Atg5, Map1lc3b (PMID 27082295)
- Casp1, Gsdmd (PMID 33383130)

Hyaluronic Acid results in increased expression of protein:
- Bnip3, Hif1a (PMID 27082295)
- Nlrp3 (PMID 33383130)

Hyaluronic Acid results in increased expression of mRNA:
- Gsdmd, Il1b, Nlrp3 (PMID 33383130)

Hyaluronic Acid results in decreased phosphorylation of protein:
- Nfkbia (PMID 33383130)

Hyaluronic Acid results in increased phosphorylation of protein:
- Rela (PMID 33383130)

Interactions in context:
- Hyaluronic Acid analog inhibits the reaction [Hydrogen Peroxide results in decreased expression of ABRA protein] (PMID 23178681)
- Hyaluronic Acid analog inhibits the reaction [Hydrogen Peroxide results in decreased expression of ACAT2 protein] (PMID 23178681)
- Hyaluronic Acid analog affects the reaction [Hydrogen Peroxide results in decreased expression of ACTB protein] (PMID 23178681)
- Hyaluronic Acid analog inhibits the reaction [Hydrogen Peroxide results in decreased expression of ACTC1 protein] (PMID 23178681)
- Hyaluronic Acid analog inhibits the reaction [Hydrogen Peroxide results in decreased expression of ACTG2 protein] (PMID 23178681)
- Hyaluronic Acid analog inhibits the reaction [Hydrogen Peroxide results in decreased expression of ACTR3 protein] (PMID 23178681)
- Hyaluronic Acid analog inhibits the reaction [Hydrogen Peroxide results in decreased phosphorylation of AKT1 protein] (PMID 23178681)
- Hyaluronic Acid analog inhibits the reaction [Hydrogen Peroxide results in decreased expression of ANXA1 protein] (PMID 23178681)
- Hyaluronic Acid analog inhibits the reaction [Hydrogen Peroxide results in decreased expression of ANXA2 protein] (PMID 23178681)
- Hyaluronic Acid analog inhibits the reaction [Hydrogen Peroxide results in decreased expression of ANXA4 protein] (PMID 23178681)
- Hyaluronic Acid analog inhibits the reaction [Hydrogen Peroxide results in decreased expression of ANXA5 protein] (PMID 23178681)
- [Hyaluronic Acid analog co-treated with Hydrogen Peroxide] results in increased expression of ARHGAP29 protein (PMID 23178681)
- roxadustat promotes the reaction [Hyaluronic Acid results in increased cleavage of ATG5 protein] (PMID 27082295)
- Hyaluronic Acid analog inhibits the reaction [Hydrogen Peroxide results in decreased expression of ATIC protein] (PMID 23178681)
- Hyaluronic Acid analog inhibits the reaction [Hydrogen Peroxide results in decreased expression of ATP5F1A protein] (PMID 23178681)
- roxadustat promotes the reaction [Hyaluronic Acid results in increased expression of BNIP3 protein] (PMID 27082295)
- Hyaluronic Acid analog inhibits the reaction [Hydrogen Peroxide results in decreased expression of CALU protein] (PMID 23178681)
- Hyaluronic Acid analog inhibits the reaction [Hydrogen Peroxide results in decreased expression of CAMK1 protein] (PMID 23178681)
- Hyaluronic Acid analog inhibits the reaction [Hydrogen Peroxide results in decreased expression of CAR3 protein] (PMID 23178681)
- Hyaluronic Acid analog inhibits the reaction [Hydrogen Peroxide results in decreased expression of CCT2 protein] (PMID 23178681)
- Hyaluronic Acid analog inhibits the reaction [Hydrogen Peroxide results in decreased expression of CCT4 protein] (PMID 23178681)
- Hyaluronic Acid analog inhibits the reaction [Hydrogen Peroxide results in decreased expression of CCT5 protein] (PMID 23178681)
- Hyaluronic Acid analog inhibits the reaction [Hydrogen Peroxide results in decreased expression of CFL1 protein] (PMID 23178681)
- Hyaluronic Acid analog inhibits the reaction [Hydrogen Peroxide results in decreased expression of COPS4 protein] (PMID 23178681)
- [Hyaluronic Acid analog co-treated with Hydrogen Peroxide] affects the expression of COQ7 protein (PMID 23178681)
- Hyaluronic Acid analog inhibits the reaction [Hydrogen Peroxide results in decreased expression of CPOX protein] (PMID 23178681)
- [Hyaluronic Acid analog co-treated with Hydrogen Peroxide] results in decreased expression of CTH protein (PMID 23178681)
- Hyaluronic Acid analog inhibits the reaction [Hydrogen Peroxide results in decreased expression of DSTN protein] (PMID 23178681)
- Hyaluronic Acid analog inhibits the reaction [Hydrogen Peroxide results in increased expression of ECI2 protein] (PMID 23178681)
- Hyaluronic Acid analog inhibits the reaction [Hydrogen Peroxide results in decreased expression of EEF1G protein] (PMID 23178681)
- Hyaluronic Acid analog inhibits the reaction [Hydrogen Peroxide results in decreased expression of EEF2 protein] (PMID 23178681)
- Hyaluronic Acid analog inhibits the reaction [Hydrogen Peroxide results in decreased expression of ESD protein] (PMID 23178681)
- Hyaluronic Acid analog inhibits the reaction [Hydrogen Peroxide results in decreased expression of EZR protein] (PMID 23178681)
- FGF7 protein results in increased chemical synthesis of Hyaluronic Acid (PMID 14506240)
- Hyaluronic Acid analog inhibits the reaction [Hydrogen Peroxide results in increased expression of FGG protein] (PMID 23178681)
- Hyaluronic Acid analog inhibits the reaction [Hydrogen Peroxide results in decreased expression of FKBP4 protein] (PMID 23178681)
- Hyaluronic Acid analog inhibits the reaction [Hydrogen Peroxide results in decreased expression of FSCN1 protein] (PMID 23178681)
- [Hyaluronic Acid analog co-treated with Hydrogen Peroxide] results in increased expression of FUBP1 protein (PMID 23178681)
- Hyaluronic Acid analog inhibits the reaction [Hydrogen Peroxide results in decreased expression of GDI1 protein] (PMID 23178681)
- Hyaluronic Acid analog inhibits the reaction [Hydrogen Peroxide results in decreased expression of GLRX3 protein] (PMID 23178681)
- Hyaluronic Acid analog inhibits the reaction [Hydrogen Peroxide results in decreased expression of GNB1 protein] (PMID 23178681)
- Hyaluronic Acid analog inhibits the reaction [Hydrogen Peroxide results in decreased expression of GNB2 protein] (PMID 23178681)
- [Hyaluronic Acid analog co-treated with Hydrogen Peroxide] results in decreased expression of GSN protein (PMID 23178681)
- Hyaluronic Acid analog inhibits the reaction [Hydrogen Peroxide results in decreased expression of GUCY2F protein] (PMID 23178681)
- roxadustat promotes the reaction [Hyaluronic Acid results in increased expression of HIF1A protein] (PMID 27082295)
- Hyaluronic Acid analog inhibits the reaction [Hydrogen Peroxide results in decreased expression of HMBS protein] (PMID 23178681)
- Hyaluronic Acid analog inhibits the reaction [Hydrogen Peroxide results in decreased expression of HNRNPH1 protein] (PMID 23178681)
- Hyaluronic Acid analog inhibits the reaction [Hydrogen Peroxide results in decreased expression of HSP90AA1 protein] (PMID 23178681)
- Hyaluronic Acid analog inhibits the reaction [Hydrogen Peroxide results in decreased expression of HSP90B1 protein] (PMID 23178681)
- Hyaluronic Acid analog inhibits the reaction [Hydrogen Peroxide results in decreased expression of HSPA5 protein] (PMID 23178681)
- Hyaluronic Acid analog inhibits the reaction [Hydrogen Peroxide results in decreased expression of HSPA8 protein] (PMID 23178681)
- Hyaluronic Acid analog inhibits the reaction [Hydrogen Peroxide results in decreased expression of IDO1 protein] (PMID 23178681)
- Hyaluronic Acid inhibits the reaction [Acetaminophen results in increased expression of IFNG protein] (PMID 18237725)
- Hyaluronic Acid analog inhibits the reaction [Hydrogen Peroxide results in decreased expression of KRT10 protein] (PMID 23178681)
- Hyaluronic Acid analog inhibits the reaction [Hydrogen Peroxide results in decreased expression of LDHB protein] (PMID 23178681)
- Hyaluronic Acid analog affects the reaction [Hydrogen Peroxide results in decreased expression of LGALS1 protein] (PMID 23178681)
- Hyaluronic Acid analog inhibits the reaction [Hydrogen Peroxide results in decreased expression of LMNA protein] (PMID 23178681)
- Hyaluronic Acid analog inhibits the reaction [Hydrogen Peroxide results in decreased expression of LRPAP1 protein] (PMID 23178681)
- roxadustat promotes the reaction [Hyaluronic Acid results in increased cleavage of MAP1LC3B protein] (PMID 27082295)
- [Chondroitin Sulfates co-treated with Hyaluronic Acid] inhibits the reaction [Carbon Tetrachloride results in increased activity of MPO protein] (PMID 14697411)
- Hyaluronic Acid analog inhibits the reaction [Hydrogen Peroxide results in decreased expression of MUS81 protein] (PMID 23178681)
- Hyaluronic Acid analog inhibits the reaction [Hydrogen Peroxide results in decreased expression of MYL12A protein] (PMID 23178681)
- Hyaluronic Acid analog inhibits the reaction [Hydrogen Peroxide results in decreased expression of MYL12B protein] (PMID 23178681)
- Hyaluronic Acid analog inhibits the reaction [Hydrogen Peroxide results in decreased expression of NME1 protein] (PMID 23178681)
- Hyaluronic Acid analog inhibits the reaction [Hydrogen Peroxide results in decreased expression of NME2 protein] (PMID 23178681)
- Hyaluronic Acid analog inhibits the reaction [Hydrogen Peroxide results in decreased expression of NRXN1 protein] (PMID 23178681)
- Hyaluronic Acid analog inhibits the reaction [Hydrogen Peroxide results in decreased expression of OPTN protein] (PMID 23178681)
- Hyaluronic Acid analog inhibits the reaction [Hydrogen Peroxide results in decreased expression of PDIA6 protein] (PMID 23178681)
- Hyaluronic Acid analog inhibits the reaction [Hydrogen Peroxide results in decreased expression of PGAM1 protein] (PMID 23178681)
- Hyaluronic Acid analog inhibits the reaction [Hydrogen Peroxide results in decreased expression of PGLS protein] (PMID 23178681)
- Hyaluronic Acid analog inhibits the reaction [Hydrogen Peroxide results in decreased expression of PHB1 protein] (PMID 23178681)
- Hyaluronic Acid analog inhibits the reaction [Hydrogen Peroxide results in decreased expression of PHGDH protein] (PMID 23178681)
- Hyaluronic Acid analog inhibits the reaction [Hydrogen Peroxide results in decreased expression of PITPNA protein] (PMID 23178681)
- [Hyaluronic Acid analog co-treated with Hydrogen Peroxide] results in increased expression of PLS3 protein (PMID 23178681)
- [Hyaluronic Acid analog co-treated with Hydrogen Peroxide] results in decreased expression of PPIA protein (PMID 23178681)
- [Hyaluronic Acid analog co-treated with Hydrogen Peroxide] results in increased expression of PPP1CA protein (PMID 23178681)
- Hyaluronic Acid analog inhibits the reaction [Hydrogen Peroxide results in decreased expression of PRDX6 protein] (PMID 23178681)
- Hyaluronic Acid analog inhibits the reaction [Hydrogen Peroxide results in increased expression of PSMB1 protein] (PMID 23178681)
- Hyaluronic Acid analog inhibits the reaction [Hydrogen Peroxide results in decreased expression of PSMC2 protein] (PMID 23178681)
- Hyaluronic Acid analog inhibits the reaction [Hydrogen Peroxide results in increased expression of PSMC4 protein] (PMID 23178681)
- Hyaluronic Acid analog inhibits the reaction [Hydrogen Peroxide results in decreased phosphorylation of PTK2 protein] (PMID 23178681)
- Hyaluronic Acid analog inhibits the reaction [Hydrogen Peroxide results in decreased expression of RACK1 protein] (PMID 23178681)
- Hyaluronic Acid analog inhibits the reaction [Hydrogen Peroxide results in decreased expression of RAN protein] (PMID 23178681)
- Hyaluronic Acid analog inhibits the reaction [Hydrogen Peroxide results in decreased expression of RENBP protein] (PMID 23178681)
- Hyaluronic Acid analog inhibits the reaction [Hydrogen Peroxide results in decreased expression of RPS12 protein] (PMID 23178681)
- [Hyaluronic Acid analog co-treated with Hydrogen Peroxide] results in decreased expression of SCRN1 protein (PMID 23178681)
- Hyaluronic Acid analog inhibits the reaction [Hydrogen Peroxide results in decreased expression of SEPTIN11 protein] (PMID 23178681)
- Hyaluronic Acid analog inhibits the reaction [Hydrogen Peroxide results in decreased expression of SERPINH1 protein] (PMID 23178681)
- Hyaluronic Acid analog inhibits the reaction [Hydrogen Peroxide results in decreased expression of SORD protein] (PMID 23178681)
- Hyaluronic Acid analog inhibits the reaction [Hydrogen Peroxide results in decreased phosphorylation of SRC protein] (PMID 23178681)
- Hyaluronic Acid analog inhibits the reaction [Hydrogen Peroxide results in decreased expression of STIP1 protein] (PMID 23178681)
- Hyaluronic Acid analog inhibits the reaction [Hydrogen Peroxide results in decreased expression of TCP1 protein] (PMID 23178681)
- [Chondroitin Sulfates co-treated with Hyaluronic Acid] inhibits the reaction [Carbon Tetrachloride results in increased expression of TNF protein] (PMID 14697411)
- Hyaluronic Acid analog inhibits the reaction [Hydrogen Peroxide results in decreased expression of TPM2 protein] (PMID 23178681)
- Hyaluronic Acid analog inhibits the reaction [Hydrogen Peroxide results in decreased expression of TPM3 protein] (PMID 23178681)
- Hyaluronic Acid analog inhibits the reaction [Hydrogen Peroxide results in decreased expression of TUBB5 protein] (PMID 23178681)
- Hyaluronic Acid analog inhibits the reaction [Hydrogen Peroxide results in decreased expression of VCP protein] (PMID 23178681)
- Hyaluronic Acid analog affects the reaction [Hydrogen Peroxide affects the expression of VIM protein] (PMID 23178681)
- Hyaluronic Acid analog inhibits the reaction [Hydrogen Peroxide results in decreased expression of VPS33A protein] (PMID 23178681)
- Hyaluronic Acid analog inhibits the reaction [Hydrogen Peroxide results in decreased expression of WDR1 protein] (PMID 23178681)
- Hyaluronic Acid analog inhibits the reaction [Hydrogen Peroxide results in decreased expression of YARS1 protein] (PMID 23178681)

Effects on cell and tissue processes:
- [[Carbon Tetrachloride co-treated with Ethanol] results in increased glycosaminoglycan metabolic process] which results in increased secretion of Hyaluronic Acid, in Serum (PMID 30543783)
- methyl ferulate inhibits the reaction [[[Carbon Tetrachloride co-treated with Ethanol] results in increased glycosaminoglycan metabolic process] which results in increased secretion of Hyaluronic Acid], in Serum (PMID 30543783)
- N-(1,2,3,5,6,7-hexahydro-S-indacen-4-ylcarbamoyl)-4-(2-hydroxy-2-propanyl)-2-furansulfonamide inhibits the reaction [[sodium arsenite affects hyaluronan metabolic process] which results in increased abundance of Hyaluronic Acid], in Serum (PMID 38564859)
- [sodium arsenite affects hyaluronan metabolic process] which results in increased abundance of Hyaluronic Acid, in Serum (PMID 38564859)
- Melatonin inhibits the reaction [[Monocrotaline affects mucopolysaccharide metabolic process] which results in increased abundance of Hyaluronic Acid], in Serum (PMID 37350538)
- [Monocrotaline affects mucopolysaccharide metabolic process] which results in increased abundance of Hyaluronic Acid, in Serum (PMID 37350538)
- [Ozone affects mucopolysaccharide metabolic process] which results in increased abundance of Hyaluronic Acid, in Lung (PMID 33383130)
- Hyaluronic Acid results in increased positive regulation of mitophagy, in Photoreceptor Cells, Vertebrate (PMID 27082295)
- [Hyaluronic Acid results in increased positive regulation of mitophagy] which affects the localization of FUNDC1 protein, in Retina (PMID 27082295)
- roxadustat inhibits the reaction [Hyaluronic Acid results in increased positive regulation of mitophagy], in Photoreceptor Cells, Vertebrate (PMID 27082295)
- Hyaluronic Acid results in increased positive regulation of reactive oxygen species biosynthetic process, in Retina (PMID 27082295)
- roxadustat inhibits the reaction [Hyaluronic Acid results in increased positive regulation of reactive oxygen species biosynthetic process], in Retina (PMID 27082295)
- Hyaluronic Acid affects regulation of mitochondrial membrane potential, in Thalamus, Geniculate Bodies, Neurons, Cells, Cultured (PMID 20665541)
- Hyaluronic Acid results in increased retinal cell apoptotic process, in Photoreceptor Cells, Vertebrate (PMID 27082295)
- roxadustat inhibits the reaction [Hyaluronic Acid results in increased retinal cell apoptotic process], in Photoreceptor Cells, Vertebrate (PMID 27082295)
